Pathway: L-isoleucine biosynthesis
Organism: Xanthomonas euvesicatoria pv. vesicatoria (strain 85-10) (Xanthomonas campestris pv. vesicatoria)

Class: Amino-acid biosynthesis

Sub-pathway: L-isoleucine from 2-oxobutanoate
Step 2 of 4: Ketol-acid reductoisomerase (NADP(+)), gene ilvC (XCV3579), UniProt Q3BPK3, EC 1.1.1.86
  (2R)-2,3-dihydroxy-3-methylbutanoate + NADP(+) = (2S)-2-acetolactate + NADPH + H(+) [RHEA:22068]
  (2R,3R)-2,3-dihydroxy-3-methylpentanoate + NADP(+) = (S)-2-ethyl-2-hydroxy-3-oxobutanoate + NADPH + H(+) [RHEA:13493]
  Cofactors: Mg(2+)
  Function: Involved in the biosynthesis of branched-chain amino acids (BCAA). Catalyzes an alkyl-migration followed by a ketol-acid reduction of (S)-2-acetolactate (S2AL) to yield (R)-2,3-dihydroxy-isovalerate. In the isomerase reaction, S2AL is rearranged via a Mg-dependent methyl migration to produce 3-hydroxy-3-methyl-2-ketobutyrate (HMKB). In the reductase reaction, this 2-ketoacid undergoes a metal-dependent reduction by NADPH to yield (R)-2,3-dihydroxy-isovalerate.
  Evidence for the pathway: by sequence model
Step 3 of 4: Dihydroxy-acid dehydratase, gene ilvD (XCV0357), UniProt Q3BYS5, EC 4.2.1.9
  (2R)-2,3-dihydroxy-3-methylbutanoate => 3-methyl-2-oxobutanoate + H2O [RHEA:24809]
  (2R,3R)-2,3-dihydroxy-3-methylpentanoate => (S)-3-methyl-2-oxopentanoate + H2O [RHEA:27694]
  Cofactors: [2Fe-2S] cluster, Mg(2+)
  Function: Functions in the biosynthesis of branched-chain amino acids. Catalyzes the dehydration of (2R,3R)-2,3-dihydroxy-3-methylpentanoate (2,3-dihydroxy-3-methylvalerate) into 2-oxo-3-methylpentanoate (2-oxo-3-methylvalerate) and of (2R)-2,3-dihydroxy-3-methylbutanoate (2,3-dihydroxyisovalerate) into 2-oxo-3-methylbutanoate (2-oxoisovalerate), the penultimate precursor to L-isoleucine and L-valine, respectively.
  Evidence for the pathway: by sequence model
